Left side:
- (25S)-3-oxocholest-4-en-26-al [(25S)-3-ketocholest-4-en-26-al]: CHEBI:83863; formula C27H42O2, charge 0; SMILES C[C@H](C=O)CCC[C@@H](C)[C@H]1CC[C@H]2[C@@H]3CCC4=CC(=O)CC[C@]4(C)[C@H]3CC[C@]12C
- O2 [dioxygen]: CHEBI:15379; formula O2, charge 0; SMILES O=O
- H(+) [hydron]: CHEBI:15378; formula H, charge 1; SMILES [H+]
- 2 x reduced [2Fe-2S]-[ferredoxin]: GENERIC:10001; reactive part [2Fe-2S](1+) (CHEBI:33738)
Right side:
- (25S)-3-oxocholest-4-en-26-oate [(25S)-Δ4-dafachronate]: CHEBI:71541; formula C27H41O3, charge -1; SMILES C[C@H](CCC[C@H](C)C(=O)[O-])[C@H]1CC[C@H]2[C@@H]3CCC4=CC(=O)CC[C@]4(C)[C@H]3CC[C@]12C
- H2O [water]: CHEBI:15377; formula H2O, charge 0; SMILES O
- 2 x oxidized [2Fe-2S]-[ferredoxin]: GENERIC:10000; reactive part [2Fe-2S](2+) (CHEBI:33737)
Reaction SMILES (left to right): [H]C(=O)[C@@H](C)CCC[C@@H](C)[C@@]1([H])CC[C@@]2([H])[C@]3([H])CC/C4=C/C(=O)CC[C@]4(C)[C@@]3([H])CC[C@@]21C.S1[Fe]S[Fe+]1.S1[Fe]S[Fe+]1.O=O.[H+]>>[H][C@@]12CC/C3=C/C(=O)CC[C@]3(C)[C@@]1([H])CC[C@@]1(C)[C@@]2([H])CC[C@]1([H])[C@H](C)CCC[C@H](C)C(=O)[O-].S1[Fe+]S[Fe+]1.S1[Fe+]S[Fe+]1.[H]O[H]
Status: approved, chemically balanced.

Enzymes curated in Swiss-Prot (3 proteins, 1 organisms):
- Mycobacterium tuberculosis (strain ATCC 25618 / H37Rv): cyp142, Steroid C26-monooxygenase (P9WPL5; physiological direction left-to-right; experimental; PMID:20843794); cyp125, Steroid C26-monooxygenase (P9WPP1; physiological direction left-to-right; experimental; PMID:20843794); cyp124, Methyl-branched lipid omega-hydroxylase (P9WPP3; physiological direction left-to-right; experimental; PMID:20843794)

Literature: PMID:19843222, PMID:19846551

These participants make up RHEA:51572: (25S)-3-oxocholest-4-en-26-al + 2 reduced [2Fe-2S]-[ferredoxin] + O2 + H(+) = (25S)-3-oxocholest-4-en-26-oate + 2 oxidized [2Fe-2S]-[ferredoxin] + H2O
Cross-references: MetaCyc RXN-12849; KEGG R11356
Comment: RHEA:51572 part of RHEA:51564
